RTF1: innate immunity interactions
Curated in InnateDB. Organism: Homo sapiens.

- APP interacts with RTF1 (physical association). protein array, PMID 21832049
- RTF1 interacts with DUSP1 (physical association; DUSP1 dna). chromatin immunoprecipitation assay, epithelial cell, cervical cancer cell line, PMID 26217014
- RTF1 interacts with FAM43A (physical association; FAM43A dna). chromatin immunoprecipitation assay, epithelial cell, cervical cancer cell line, PMID 26217014
- RTF1 interacts with PLAUR (physical association; PLAUR dna). chromatin immunoprecipitation assay, epithelial cell, cervical cancer cell line, PMID 26217014